MNXR118974: reaction in the MetaNetX namespace

Reaction: 4-amino-5-hydroxymethyl-2-methylpyrimidine + 2-(2-methylpyridin-3-yl)ethanol + a reduced two electron carrier = pyrithiamine + Acceptor + H2O
Not balanced or not checked.
Compounds:
- 4-amino-5-hydroxymethyl-2-methylpyrimidine (MNXM1104899; chebi:16892), C6H9N3O, charge 0, SMILES CC1=NC(N)=C(CO)C=N1
- 2-(2-methylpyridin-3-yl)ethanol (MNXM148621; metacycM:CPD-15779), C8H11NO, charge 0, SMILES CC1=C(CCO)C=CC=N1
- a reduced two electron carrier (MNXM36; metacycM:Donor-H2), H4*, charge 0, SMILES [H][*]([H])([H])[H]
- pyrithiamine (MNXM149173; metacycM:CPD-15777), C14H20N4O, charge 0, SMILES CC1=NC=C(CN2C=CC=C(CCO)C2C)C(N)=N1
- Acceptor (MNXM8975; keggC:C00028)
- H2O (WATER; mnx:WATER), H2O, charge 0, SMILES [H]O[H]
EC numbers: 3.5.99

The same reaction in each source database:
- MetaCyc RXN-14857: pyrithiamine + H2O + an oxidized electron carrier => 4-amino-2-methyl-5-pyrimidinemethanol + 2-(2-methylpyridin-3-yl)ethanol + a reduced two electron carrier
- ModelSEED rxn48177: H2O + Acceptor + 2-{1-[(4-Amino-2-methyl-5-pyrimidinyl)methyl]-2-methyl-1,2-dihydro-3-pyridinyl}ethanol = Toxopyrimidine + Donor-H2 + 2-(2-methylpyridin-3-yl)ethanol
